Compound: Calcium L-aspartate
KEGG compound C13058

Properties:
  Formula: C4H5NO4. Ca
  Exact mass: 170.9844
  Mol weight: 171.1648

Cross-references:
  CAS: 21059-46-1
  PubChem: 585122
  ChEBI: 31337
  NIKKAJI: J62.327J
